Drug: Amifostine (JAN/INN)
KEGG drug D13187

## Properties
* Formula: C5H15N2O3PS
* Exact mass: 214.0541
* Mol weight: 214.23

## Efficacy
* Radioprotector (topical)

## Comment
* Same as: C06819
* Chemical structure group: DG01163

## Cross-references
* CAS: 20537-88-6
